Caption: Study design overview. (A) Patient cohort details describing the number of patients with juvenile dermatomyositis (JDM) with baseline (BL) and 6-mo follow-up (6 mo) plasma samples and number of paediatric controls (CTL). (B) The Olink proximity extension assay (PEA) Explore 3072 Panel was utilised for simultaneous measurement of 3072 proteins in JDM and CTL plasma samples. Olink PEA technology harnesses antibodies labelled to DNA oligonucleotides followed by hybridisation, extension, and quantitative PCR amplification for protein quantification. Linear mixed effects model analysis identified: (C) proteins and biological pathways enriched in JDM BL or JDM 6-mo groups as compared to CTL. It also lists the physician global activity (median [IQR]), which is an overall disease activity measure on a 0 to 10 visual analogue scale (VAS). (D) Proteins associated with the global activity (PGA) in all patients with JDM at both time points. Proteins were also evaluated for either muscle, skin, or endothelial-enrichment/enhancement based on the Human Protein Atlas and evaluated for cell-type specificity in JDM muscle and skin single-nuclei and single-cell transcriptomic datasets. (E) Proteins were associated with myositis-specific autoantibody (MSA) subtype (MDA5, NXP2, TIF1γ) in BL patients with JDM. CARRA, Childhood Arthritis and Rheumatology Research Alliance; HC, healthy control; MDA5, melanoma differentiation-associated protein 5; NGS, next-generation sequencing; NXP2, nuclear matrix protein 2; PCR, polymerase chain reaction; TIF1-γ, transcription intermediary factor 1-gamma; UCSF, University of California San Francisco; U-M, University of Michigan
Paper: Discovery of tissue-specific proteomic signatures in juvenile dermatomyositis highlights pathways reflecting persistent disease activity, clinical heterogeneity, and myositis-specific autoantibody subtype. Jessica Neely, et al. Ann Rheum Dis. 2025 Nov;84(11). PMC12925510, F1
Pathway figure: Study design overview
